Polypeptide chain elongation in Buchnera aphidicola subsp. Baizongia pistaciae (strain Bp)

Class: Protein biosynthesis

Member: Elongation factor P, gene efp (bbp_023), UniProt Q89B31
  Location: Cytoplasm
  Function: Involved in peptide bond synthesis. Alleviates ribosome stalling that occurs when 3 or more consecutive Pro residues or the sequence PPG is present in a protein, possibly by augmenting the peptidyl transferase activity of the ribosome. Modification of Lys-34 is required for alleviation.
  Evidence for the pathway: by sequence model
